Regulon: PrpR regulon
Species: Pseudomonas aeruginosa PAO1
Database: RegPrecise 3
Biological process: Methylcitrate utilization
Effector: 2-methylcitrate
Regulator family: GntR/Others
Regulator locus tag: PA0797
Regulog: PrpR - Pseudomonadaceae
Regulator type: Transcription factor
Regulation mode: repressor
Size: 6 genes in 1 operons
Method: comparative genomics reconstruction; positions are relative to the first gene's start codon

Regulated operons:
Operon prpR-prpB-prpC-acnD-prpF-prpD
  Sites: ATTGTCGACAAT at -96 (score 5.8); ATTGTCGACACA at -33 (score 4.7)
  prpR (PA0797): Propionate catabolism transcriptional regulator, GntR family
  prpB (PA0796): Methylisocitrate lyase (EC 4.1.3.30)
  prpC (PA0795): 2-methylcitrate synthase (EC 2.3.3.5)
  acnD (PA0794): Aconitate hydratase, predicted 2-methylcitrate dehydratase FeS dependent (EC 4.2.1.79)
  prpF (PA0793): Aconitase accessory protein PrpF
  prpD (PA0792): 2-methylcitrate dehydratase (EC 4.2.1.79)
